MNXR159003: reaction in the MetaNetX namespace

Reaction: 7 diphosphate (MNXM11) + undecaprenyl diphosphate (MNXM1364680) = 3 H(+) (MNXM1) + (2E,6E,10E)-geranylgeranyl diphosphate (MNXM728266) + 7 isopentenyl diphosphate (MNXM83)
Mass and charge balanced.
Compounds:
- diphosphate (MNXM11; chebi:33019), HO7P2, charge -3, SMILES [H]OP(=O)([O-])OP(=O)([O-])[O-]
- undecaprenyl diphosphate (MNXM1364680; chebi:53042), C55H92O7P2, charge 0, SMILES CC(C)=CCCC(C)=CCCC(C)=CCCC(C)=CCCC(C)=CCCC(C)=CCCC(C)=CCCC(C)=CCCC(C)=CCCC(C)=CCCC(C)=CCOP(=O)(O)OP(=O)(O)O
- H(+) (MNXM1; mnx:PROTON), H, charge 1, SMILES [H+]
- (2E,6E,10E)-geranylgeranyl diphosphate (MNXM728266; chebi:58756), C20H33O7P2, charge -3, SMILES CC(C)=CCC/C(C)=C/CC/C(C)=C/CC/C(C)=C/COP(=O)([O-])OP(=O)([O-])[O-]
- isopentenyl diphosphate (MNXM83; chebi:128769), C5H9O7P2, charge -3, SMILES C=C(C)CCOP(=O)([O-])OP(=O)([O-])[O-]

The same reaction in each source database:
- BiGG IPDPUDCT: 7 Diphosphate + Undecaprenyl diphosphate = 7 Isopentenyl diphosphate + Geranylgeranyl diphosphate C20H33O7P2
